Automatic matches of the figure's words to Homo sapiens gene names (unchecked): FGFR2, CBL, TRAF4, SMURF2, USP34, SMAD1, SMURF1, JUNB, SMAD4, USP4, TRIM21, USP2, BMP2, SKP2, TRIM16, WWP2, RUNX2, USP9X, SMAD2, NEDD4, ITCH, RELA, USP53, GLI2, OTUB2, FZD5, RNF185, CTNNB1, PHF8, USP7, APC2, CDC20, USP26, TRAF6
Automatic matches of the figure's words to Mus musculus gene names (unchecked): Fgfr2, Cbl, Traf4, Smurf2, Usp34, Smad1, Smurf1, Junb, Smad4, Usp4, Trim21, Usp2, Bmp2, Skp2, Trim16, Wwp2, Runx2, Usp9x, Smad2, Nedd4, Itch, Rela, Usp53, Gli2, Otub2, Fzd5, Rnf185, Ctnnb1, Phf8, Usp7, Apc2, Cdc20, Usp26, Traf6

Caption: The UPS system mediated signaling pathway and regulatory factors during osteogenic differentiation of mesenchymal stem cells are shown. (A) FGF signaling: Smurfl inhibits JNK signaling by promoting MEKK2 ubiquitination and degradation, and negatively regulates FGF signaling. Cbl can reduce the ubiquitination of PDGFR and FGFR2, thus inhibiting FGF signaling. (B) BMP signaling: USP4 can deubiquitinate TI3RI and Smad4, and enhance BMP signaling. USP9X can antagonize Smad4 monoubiquitination and enhance BMP signaling. USP34 can activate Smad1/5/8 to enhance BMP signaling. UCH-L3 can deubiquitinate and stabilize Smadl, and enhance BMP signaling. OTUB1 deubiquitinates the p-Smad2/3 complex and enhances BMP signaling. Smurfl and Smurf2 induce Smad1/5/8 ubiquitination and negatively regulates BMP signaling. Smurfl and WWP1 promote ubiquitination and degradation of JunB and inhibit BMP signaling. Itch enhances JunB by ubiquitinating ReIA/Re1B and positively regulates BMP signaling. RSP5 induces ubiquitination of PKB/Akt and positively regulates BMP signaling. TRIM21 accelerated the degradation of Akt to enhance BMP signaling. Cbl reduces BMP signaling by inhibiting PI3K-PKB/Akt pathway and ubiquiting BMP2. TRAF4 positively regulates BMP signaling by ubiquitinating Smurf2. (C) Hedgehog signaling: OTUB2 enhances Hh signaling through deubiquitinating Gli2. (D) Wnt signaling: USP4 enhances Wnt signaling through deubiquitinating and stabilizing P-catenin. Conversely, USP4 inhibits Wnt signaling by deubiquitinating Dvl. USP9X enhances Wnt signaling through deubiquitinating Dv12. USP8 enhances Wnt signaling through deubiquitinating FZD5. USP53 inhibits proteasome degradation of p-catenin by interacting with FBXO31 and enhance Wnt signaling. USP7 can activate Wnt signaling through deubiquitinating P-catenin. USP26 can activate Wnt signaling by stabilizing p-catenin. Rnf185 inhibits the Wnt signaling by promoting ubiquitin and degradation of Dv12. CDC20 enhances Wnt signaling by promoting P65 degradation in an APC11-dependent manner. (E) Sonic hedgehog (Shh) signaling: A20 inhibits polyubiquitination of TRAF6. (F) MSX1: USP11 can deubiquitinate the MSX1 protein. (G) RUNX2: USP34 can stabilize RUNX2. WWP2 catalyzes the monoubiquitination of RUNX2. c-Cbl mediates STAT5 ubiquitination and inhibits RUNX2. Skp2 targets Runx2 degradation. TRIM16 stabilizes RUNX2 protein levels. (H) Osteoblast: MYSM1 can affect the maturation and differentiation of osteoblasts. Fbw7 negatively regulates Osx protein stability and osteoblast differentiation.
Paper: Ubiquitin modification in osteogenic differentiation and bone formation: From mechanisms to clinical significance. Yuan Pan, et al. Front Cell Dev Biol. 2022;10:1033223. PMC9634082, F2
Pathway figure: Ubiquitin modification in osteogenic differentiation and bone formation: From mechanisms to clinical significance
